Complex: Dynactin
Organism: Bos taurus
Source: CORUM 5.0

Subunits:
ACTB
ACTR10
ACTR1A
ACTR1B
CAPZA1
CAPZA2
CAPZB
DCTN1
DCTN2
DCTN3
DCTN4
DCTN5
DCTN6